Urinary bladder calculi leading to urothelial papillomas and carcinomas (in mouse and rat)
Adverse outcome pathway 121, AOP-Wiki. Short name: Urinary calculi- urothelial papilloma/carcinoma

Abstract:
This putative adverse outcome pathway (AOP) outlines potential key events leading to a tumor outcome in standard carcinogenicity models. This information is based largely on modes of action described previously in cited literature sources and is intended as a resource template for AOP development and data organization. Presentation in this Wiki does not indicate EPA acceptance of a particular pathway for a given reference agent, only that the information has been proposed in some manner. In addition, this putative AOP relates to the model species indicated and does not directly address issues of human relevance.

Events in order:
1. Molecular initiating event: Increase, Urinary bladder calculi [organ level]
2. Key event: Increase, Cytotoxicity (urothelial cells) [cellular level]
3. Key event: Increase, Regenerative cell proliferation (urothelial cells) [cellular level]
4. Key event: Increase, Hyperplasia (urothelial) [cellular level]
5. Adverse outcome: Increase, Adenomas/carcinomas (urothelial) [tissue level]

Causal links:
- Increase, Urinary bladder calculi leads to Increase, Cytotoxicity (urothelial cells) (adjacent)
- Increase, Cytotoxicity (urothelial cells) leads to Increase, Regenerative cell proliferation (urothelial cells) (adjacent)
- Increase, Regenerative cell proliferation (urothelial cells) leads to Increase, Hyperplasia (urothelial) (adjacent)
- Increase, Hyperplasia (urothelial) leads to Increase, Adenomas/carcinomas (urothelial) (adjacent)

Taxa (evidence): Mus musculus, Rattus norvegicus
Sex: Male, Female

References:
Garland, E. M., & Cohen, S. M. (1995). Saccharin-induced bladder cancer in rats. Prog Clin Biol Res, 391, 237-243.
International Agency for Research on Cancer (IARC), W. H. O. (1999). Saccharin and its Salts, IARC Monographs on the Evaluation of Carcinogenic Risks to Humans (Vol. 73-24). France.